Organism: Homo sapiens
Source: CORUM
Cell line: human peripheral blood, DLBCL cells
Purification: coimmunoprecipitation; pull down; western blot
Reference: PMID 22116549

Subunits (2):
- HDAC3 (histone deacetylase 3): Histone deacetylase 3
- STAT3 (signal transducer and activator of transcription 3): Signal transducer and activator of transcription 3

Complex: HDAC3-STAT3 complex
HDAC3 accumulates in the nucleus and forms complex with STAT3. They are primarily located in the nucleus, whereas unphosphorylated STAT3 was found in both compartments. HDAC3 knockdown upregulated STAT3 acetylation, indicating that HDAC3 negatively regulates the STAT3 acetylation in vivo (PMID: 22116549).
Functions: nucleus; cytoplasm; regulation of DNA-templated transcription; histone deacetylase binding
Drugs: Inhibition of HDAC activity by panobinostat (LBH589) increased p300-mediated STAT3(Lys685) acetylation with increased nuclear export of STAT3 to the cytoplasm. This cytotoxicity was associated with downregulation of the direct STAT3 target Mcl-1 (PMID: 22116549).
